# translation initiation factor 4E
KEGG ortholog K03259
Symbol: EIF4E

Pathways
- EGFR tyrosine kinase inhibitor resistance (map01521)
- HIF-1 signaling pathway (map04066)
- mTOR signaling pathway (map04150)
- PI3K-Akt signaling pathway (map04151)
- Longevity regulating pathway (map04211)
- Insulin signaling pathway (map04910)

Diseases
- Autism (H02111)

Functional classification
- KEGG Orthology (KO) > Brite Hierarchies > Protein families: genetic information processing > Messenger RNA biogenesis
- KEGG Orthology (KO) > Brite Hierarchies > Protein families: genetic information processing > Translation factors
- Messenger RNA biogenesis > Eukaryotic type > mRNA surveillance and transport factors > Transport factors > eIF4F and regulatory proteins
- Messenger RNA biogenesis > Eukaryotic type > mRNA surveillance and transport factors > mRNA cycle factors > Common to processing body (P body) and stress granule
- Translation factors > Eukaryotic type > Initiation factors > eIF-4

Genes in model organisms
- Homo sapiens (human): EIF4E, EIF4E1B, EIF4E2
- Mus musculus (house mouse): Eif4e, Eif4e1b, Eif4e2
- Drosophila melanogaster (fruit fly): eIF4E4, eIF4E6, eIF4E7, eIF4EHP, eIF4E1, eIF4E3, eIF4E5
- Caenorhabditis elegans (nematode): ife-3, ife-4, ife-1, ife-2, ife-5
- Saccharomyces cerevisiae (budding yeast): CDC33
- Arabidopsis thaliana (thale cress): AT1G29550, eIF4E3, EIF4E, NCBP, LSP1
- Rattus norvegicus (rat): Eif4e, Eif4e2, Eif4e1b
- Danio rerio (zebrafish): eif4e1b, eif4e2rs1, eif4eb, eif4e2, eif4e1c, eif4ea
- Schizosaccharomyces pombe (fission yeast): tif452, tif45
- Oryza sativa japonica (Japanese rice): eIF-4E-1, NCBP, OsJ_31838

Cross-references
- GO: 0003743

References
- Rychlik W et al. Amino acid sequence of the mRNA cap-binding protein from human tissues. Proc Natl Acad Sci U S A 84:945-9 (1987) PMID:3469651
- Yanagiya A et al. Translational homeostasis via the mRNA cap-binding protein, eIF4E. Mol Cell 46:847-58 (2012) doi:10.1016/j.molcel.2012.04.004
